Organism: Rhizobium meliloti (strain 1021) (Ensifer meliloti) (Sinorhizobium meliloti)

Sub-pathway: AMP from IMP
Step 1 of 2: Adenylosuccinate synthetase, gene purA (R02728), UniProt Q92MA5, EC 6.3.4.4
  IMP + L-aspartate + GTP = N(6)-(1,2-dicarboxyethyl)-AMP + GDP + phosphate + 2 H(+) [RHEA:15753]
  Cofactors: Mg(2+)
  Location: Cytoplasm
  Function: Plays an important role in the de novo pathway of purine nucleotide biosynthesis. Catalyzes the first committed step in the biosynthesis of AMP from IMP.
  Evidence for the pathway: by sequence model

Pathway: AMP biosynthesis via de novo pathway (purine metabolism) in Rhizobium meliloti (strain 1021) (Ensifer meliloti) (Sinorhizobium meliloti).
